a [hydroxymethylbilane synthase] ES3 intermediate (cpd45367) in ModelSEED biochemistry

formula C53H51N6O21R2S, charge -9; SMILES *[NH2+][C@@H](CSCc1[nH]c(Cc2[nH]c(Cc3[nH]c(Cc4[nH]c(Cc5[nH]cc(CCC(=O)[O-])c5CC(=O)[O-])c(CCC(=O)[O-])c4CC(=O)[O-])c(CCC(=O)[O-])c3CC(=O)[O-])c(CCC(=O)[O-])c2CC(=O)[O-])c(CCC(=O)[O-])c1CC(=O)[O-])C(*)=O

MetaCyc Hydroxymethylbilane-Synthase-ES3

Formed in:
- Porphobilinogen + a [hydroxymethylbilane synthase] ES2 intermediate <=> NH3 + a [hydroxymethylbilane synthase] ES3 intermediate (rxn58856)
Consumed in:
- Porphobilinogen + a [hydroxymethylbilane synthase] ES3 intermediate <=> NH3 + a [hydroxymethylbilane synthase] ES4 intermediate (rxn59872)